Thiamine diphosphate biosynthesis in Stutzerimonas stutzeri (strain A1501) (Pseudomonas stutzeri)

Class: Cofactor biosynthesis

Member: Phosphomethylpyrimidine synthase, gene thiC (PST_3816), UniProt A4VR38, EC 4.1.99.17
  5-amino-1-(5-phospho-beta-D-ribosyl)imidazole + S-adenosyl-L-methionine = 4-amino-2-methyl-5-(phosphooxymethyl)pyrimidine + CO + 5'-deoxyadenosine + formate + L-methionine + 3 H(+) [RHEA:24840]
  Cofactors: [4Fe-4S] cluster
  Function: Catalyzes the synthesis of the hydroxymethylpyrimidine phosphate (HMP-P) moiety of thiamine from aminoimidazole ribotide (AIR) in a radical S-adenosyl-L-methionine (SAM)-dependent reaction.
  Evidence for the pathway: by sequence model
Member: Thiazole synthase, gene thiG (PST_3983), UniProt A4VRK5, EC 2.8.1.10
  [ThiS sulfur-carrier protein]-C-terminal-Gly-aminoethanethioate + 2-iminoacetate + 1-deoxy-D-xylulose 5-phosphate = [ThiS sulfur-carrier protein]-C-terminal Gly-Gly + 2-[(2R,5Z)-2-carboxy-4-methylthiazol-5(2H)-ylidene]ethyl phosphate + 2 H2O + H(+) [RHEA:26297]
  Location: Cytoplasm
  Function: Catalyzes the rearrangement of 1-deoxy-D-xylulose 5-phosphate (DXP) to produce the thiazole phosphate moiety of thiamine. Sulfur is provided by the thiocarboxylate moiety of the carrier protein ThiS. In vitro, sulfur can be provided by H(2)S.
  Evidence for the pathway: by sequence model

Sub-pathway: thiamine phosphate from 4-amino-2-methyl-5-diphosphomethylpyrimidine and 4-methyl-5-(2-phosphoethyl)-thiazole
Step 1 of 1: Thiamine-phosphate synthase, gene thiE (PST_3757), UniProt A4VQX9, EC 2.5.1.3
  2-[(2R,5Z)-2-carboxy-4-methylthiazol-5(2H)-ylidene]ethyl phosphate + 4-amino-2-methyl-5-(diphosphooxymethyl)pyrimidine + 2 H(+) = thiamine phosphate + CO2 + diphosphate [RHEA:47844]
  2-(2-carboxy-4-methylthiazol-5-yl)ethyl phosphate + 4-amino-2-methyl-5-(diphosphooxymethyl)pyrimidine + 2 H(+) = thiamine phosphate + CO2 + diphosphate [RHEA:47848]
  4-methyl-5-(2-phosphooxyethyl)-thiazole + 4-amino-2-methyl-5-(diphosphooxymethyl)pyrimidine + H(+) = thiamine phosphate + diphosphate [RHEA:22328]
  Cofactors: Mg(2+)
  Evidence for the pathway: by sequence model
